(1,4)-β-D-xylan degradation

Organisms with evidence: Aspergillus, Aspergillus niger, Aspergillus oryzae, Astacus leptodactylus, Komagataella pastoris GS115, Phialophora, Ruminiclostridium thermocellum ATCC 27405, Trichoderma reesei
Source: MetaCyc

Reactions in order:
1. a (1→4)-β-D-xylan + H2O => a (1->4)-β-D-xylan oligosaccharide (EC 3.2.1.M35, 3.2.1.M32, 3.2.1.8, 3.2.1.M34; 3.2.1.8-RXN)
   enzyme: endo-1,4-β-xylanase [Penicillium simplicissimum], encoded by xylanase (P56588)
   enzyme: endo-1,4-β-xylanase [Pseudobutyrivibrio xylanivorans], encoded by xyn11A (P83513)
   enzyme: endo-1,4-β-xylanase [Clostridium thermocellum], encoded by xynA (A3DJP0), xynY (A3DDW7), xynD (A3DIL1), xynZ (Cthe_1963), celJ (A3DD30), xynC (A3DGI0)
   enzyme: 1,4-β-D-xylan-xylanohydrolase [Thermotoga maritima], encoded by xynA (TM_0061); located in envelope
   enzyme: endo-1,4-β-xylanase [Aspergillus oryzae], encoded by xlnA (AO090120000026)
2. a (1->4)-β-D-xylan oligosaccharide + H2O => β-D-xylopyranose (EC 3.2.1.37; 3.2.1.37-RXN)
   enzyme: xylan 1,4-β-xylosidase [Trichoderma reesei], encoded by bxl1 (Q92458); inhibited by β-D-xylopyranose (competitive)
   enzyme: 1,4-β-xylosidase [Aspergillus niger], encoded by xlnD (O00089)

Genes (11): xylanase, xyn11A, xynA, xynY, xynD, xynZ, xlnA, celJ, xynC, bxl1, xlnD

Identifier: PWY-6717
Synonyms: (1,4)-β-D-xylan degradation
Pathway class: Glycan Degradation; Xylan Degradation
Expected taxonomic range: Eukaryota; Bacteria
References: PMID 8401598, 11729262, 17008082, 15944805, 20113432, 9118232, 21120468

Summary:
Xylan is found in the cell walls of plants and some green and red algae, and is the major constituent of hemicellulose. The most common type of xylan is by far a (1→4)-β-D-xylan, a linear polymer of β-D-xylopyranose residues linked by (1→4) glycosidic bonds. This polysaccharide backbone is often decorated by additional sugars, forming complex polymers such as arabinoxylan and glucuronoxylan.

Arabinoxylans have been identified in wheat, rye, barley, oat, rice, and sorghum, as well as in some less common plants, including pangola grass, bamboo shoots and rye grass. Glucuronoxylans and glucuronoarabinoxylans are located mainly in the secondary wall and function as an adhesive by forming covalent and non-covalent bonds with lignin, cellulose, and other polymers essential to the integrity of the cell wall.

Angiosperm (hardwood) glucuronoxylans also have a high rate of substitution (70-80%) by acetyl groups, at position 2 and/or 3 of the β-D-xylopyranosyl. The degradation of cell wall is immensely important in industrial production as a supplement in animal feed, food and beverages, textiles, bleaching and production of biofuels. The main enzymes involved in xylan degradation are the xylanases. These enzymes are produced mainly by microorganisms that break down plant cell walls, but are also present in marine algae, protozoans, crustaceans, insects, snails and seeds of land plants [PMID 9118232].

The principle source of xylanases for the industry are filamentous fungi, since they secrete these enzymes into the medium and their xylanase levels are very high [PMID 15944805]. In recent years there has been a focus on xylanases from extremophiles that can withstand high temperatures and extreme pH found during industrial processes [PMID 21120468]. Due to the complex structure of xylan polymers, degradation requires a number of different types of enzymes working in tandem. These include endoxylanases ( EC 3.2.1.8, endo-1,4-β-xylanase; EC 3.2.1.136, glucuronoarabinoxylan endo-1,4-β-xylanase), β-xylosidases ( EC 3.2.1.156, oligosaccharide reducing-end xylanase; EC 3.2.1.37, xylan 1,4-β-xylosidase), ferulate esterases ( EC 3.1.1.73), acetylxylan esterases ( EC 3.1.1.72), α-glucuronidases ( EC 3.2.1.139), arabinases ( EC 3.2.1.99 and arabinofuranosidases ( EC 3.2.1.55).
